Enzyme: lactate aldolase
EC 4.1.2.36
Class: Lyases > Carbon-carbon lyases > Aldehyde-lyases
Systematic name: (S)-lactate acetaldehyde-lyase (formate-forming)
Also called: lactate synthase; (S)-lactate acetaldehyde-lyase

[Reaction]
* (S)-lactate = formate + acetaldehyde

[Reactions in KEGG]
* (S)-Lactate <=> Formate + Acetaldehyde (R00753)

[Substrates]
* (S)-lactate

[Products]
* formate; acetaldehyde

[Pathways]
* Pyruvate metabolism (map00620)
* Metabolic pathways (map01100)

[History]
* EC 4.1.2.36 created 1990

[References]
* Gulyi MF and Silonova NV. [Various metabolic reactions of formate in animal tissues] Ukr Biokhim Zh 59:29-35 (1987) PMID:3629727
